Target: OR2T29
Organism: Homo sapiens
Identifier: Q8NH02
Protein name: Olfactory receptor 2T29

Regulation collected from pathway and interaction resources:
- FOXP3 (Forkhead box protein P3) regulates transcription of OR2T29 [HTRIdb; PMID 20554955]

Intercellular roles and location: cell surface, plasma membrane, receptor, transmembrane